Putative molecular mechanism by which RSVL enhances tubule network formation and increases microvessel growth (A), leading to increased blood perfusion and drug delivery into tumor and thereby resulting in enhanced anticancer effect of GEM (B)
Resveratrol Promotes Tumor Microvessel Growth via Endoglin and Extracellular Signal-Regulated Kinase Signaling Pathway and Enhances the Anticancer Efficacy of Gemcitabine against Lung Cancer. San-Hai Qin, et al. Cancers (Basel). 2020 Apr;12(4):974. PMC7225973, Figure 10

The putative molecular mechanism by which RSVL enhances tubule network formation and increases microvessel growth (A), leading to increased blood perfusion and drug delivery into tumor and thereby resulting in enhanced anticancer effect of GEM (B). The implications of our findings suggest the potential clinical applications of RSVL to enhance the anticancer efficacy of anticancer drugs against lung cancer.

Automatic matches of the figure's words to Homo sapiens gene names (unchecked): ENG, TGFB1, TGFB2, TGFB3, GEM, MAPK3, MAPK1
